Pathway: tetrahydrofolate interconversion
Organism: Streptococcus pneumoniae (strain ATCC 700669 / Spain 23F-1)

Class: One-carbon metabolism

Member: Formate--tetrahydrofolate ligase, gene fhs (SPN23F11250), UniProt B8ZJQ0, EC 6.3.4.3
  (6S)-5,6,7,8-tetrahydrofolate + formate + ATP = (6R)-10-formyltetrahydrofolate + ADP + phosphate [RHEA:20221]
  Evidence for the pathway: by sequence model
Member: Serine hydroxymethyltransferase, gene glyA (SPN23F09470), UniProt B8ZPH5, EC 2.1.2.1
  (6R)-5,10-methylene-5,6,7,8-tetrahydrofolate + glycine + H2O = (6S)-5,6,7,8-tetrahydrofolate + L-serine [RHEA:15481]
  Cofactors: pyridoxal 5'-phosphate
  Location: Cytoplasm
  Function: Catalyzes the reversible interconversion of serine and glycine with tetrahydrofolate (THF) serving as the one-carbon carrier. This reaction serves as the major source of one-carbon groups required for the biosynthesis of purines, thymidylate, methionine, and other important biomolecules. Also exhibits THF-independent aldolase activity toward beta-hydroxyamino acids, producing glycine and aldehydes, via a retro-aldol mechanism.
  Evidence for the pathway: by sequence model
